Organism: Homo sapiens

Regulation collected from pathway and interaction resources:
- ABL1 (Tyrosine-protein kinase ABL1) acts on [this gene product] [PhosphoSite, REACH, Sparser, iPTMnet; PMID 21726809, 26742426]
- ATR (Serine/threonine-protein kinase ATR) acts on [this gene product] [SPIKE; PMID 17478428]
- PTK6 (Protein-tyrosine kinase 6) inhibits [this gene product] [SIGNOR; PMID 27650679]
- PTPN11 (Tyrosine-protein phosphatase non-receptor type 11) activates [this gene product] [SIGNOR; PMID 21726809]
- AR (Androgen receptor) regulates transcription of [this gene product] [HTRIdb; PMID 20610535]
- WT1 (Wilms tumor protein) represses transcription of [this gene product] [ExTRI, TRRUST, DoRothEA confidence D; PMID 24257751]
- hsa-miR-1290 targets the mRNA of [this gene product] [miRTarBase; PMID 33790645]
- Phosphorylation at Tyr290 by ABL1 [PhosphoSite, REACH, Sparser; PMID 21726809, 26742426]
- Phosphorylation at Tyr293 by ABL1 [PhosphoSite, REACH, Sparser; PMID 21726809, 26742426]
- Phosphorylation at Tyr315 by ABL1 [PhosphoSite, REACH, Sparser; PMID 21726809, 26742426]
- Binding partners, no direction known: ACTN2 [SPIKE; PMID 18687124]; ACTN3 [SPIKE; PMID 18687124]; ALAS1 [HINT, InnateDB, IntAct; PMID 25910212, 25416956, 31515488]; ANXA6 [HPRD, SPIKE; PMID 16169070]; BCL9 [HINT, SPIKE; PMID 16630820, 17113272, 17145710]; CEP70 [HINT, HuRI, IntAct; PMID 25910212, 21900206, 25416956, 32296183]; CTR9 [HINT, IntAct; PMID 15923622, 16024656, 19136632, 20178742, 26496610, 29774127, 32541898, 33961781, 34526721, 35709268]; FSD2 [HINT, IntAct; PMID 25910212, 25416956, 31515488]; GC [HPRD, SPIKE; PMID 16169070]; GOLGA2 [HINT, IntAct; PMID 25910212, 25416956, 31515488, 32296183]; HSF2BP [HuRI, IntAct; PMID 21900206, 32296183]; HSPA4 [HPRD, SPIKE; PMID 16169070, 16713569]; KASH5 [HINT, IntAct; PMID 25910212, 25416956]; KCNH2 [HPRD, SPIKE; PMID 16169070]; KIDINS220 [HPRD, SPIKE; PMID 16169070]; LEO1 [HINT, IntAct; PMID 15923622, 16024656, 19136632, 20178742, 26496610, 29774127, 33961781]; MTUS2 [HINT, HuRI, IntAct; PMID 25910212, 32296183]; PAF1 [BioGRID, HINT, IntAct; PMID 27462432, 15923622, 16024656, 19136632, 19410543, 20178742, 26496610, 29774127, 32541898, 33961781, 34526721, 35709268]; PITHD1 [HPRD, SPIKE; PMID 16169070]; POLR2A [HINT, IntAct, SPIKE; PMID 15923622, 16024656, 26659056, 15632063]; RNF20 [HINT, HuRI, Lit-BM-17; PMID 22021426, 27462432]; RTF1 [HINT, IntAct; PMID 15923622, 16024656, 20178742]; TCF4 [HPRD, SPIKE; PMID 16630820, 17145710]; TFCP2 [HINT, IntAct; PMID 25910212, 25416956]; TOMM20 [HPRD, SPIKE; PMID 16169070]; TSGA10 [HINT, IntAct; PMID 25910212, 25416956]; WWC1 [HPRD, SPIKE; PMID 16169070]

Intercellular roles and location: intracellular
SignaLink pathways: WNT

Target: CDC73
Identifier: Q6P1J9
Protein name: Parafibromin